SRD1 (SGD:S000000611)
GO-CAM causal activity model. Organism: Saccharomyces cerevisiae S288C.

Annotated activities:
- SRD1 acts in rRNA processing [genetic interaction: PMID 2179050]
- SRD1 has zinc ion binding [automatically integrated combinatorial: PMID 30358795]
Other statements:
- SRD1 (located in cytoplasm) [high throughput direct assay: PMID 14562095]
- SRD1 (located in nucleus) [high throughput direct assay: PMID 14562095]